# Hyperpigmentation
Organism: Homo sapiens
Source: DisGeNet, disease

Members (3):
1. AHR, RPL27A, SLC29A3